# 4'-demethylrebeccamycin synthase
KEGG ortholog K19888
Symbol: rebG
EC: 4.3.3.5

[Reactions catalysed]
4'-O-Demethylrebeccamycin + H2O <=> Dichloroarcyriaflavin A + beta-D-Glucose (R09568)

[Pathways]
Staurosporine biosynthesis (map00404)
Metabolic pathways (map01100)
Biosynthesis of secondary metabolites (map01110)

[Modules]
Rebeccamycin biosynthesis, tryptophan => rebeccamycin (M00789)

[Functional classification]
Enzymes > 4. Lyases > 4.3  Carbon-nitrogen lyases > 4.3.3  Amine-lyases > 4.3.3.5  4'-demethylrebeccamycin synthase

[Cross-references]
COG: COG1819
CAZy: GT1

[References]
Nishizawa T et al. Molecular analysis of the rebeccamycin L-amino acid oxidase from Lechevalieria aerocolonigenes ATCC 39243. J Bacteriol 187:2084-92 (2005) doi:10.1128/JB.187.6.2084-2092.2005
Zhang C et al. RebG- and RebM-catalyzed indolocarbazole diversification. Chembiochem 7:795-804 (2006) doi:10.1002/cbic.200500504
